Compound: Nandrolone
KEGG compound C07254
Also called: 17beta-Hydroxyestr-4-en-3-one; 17beta-Hydroxy-4-estren-3-one

## Properties
  Formula: C18H26O2
  Exact mass: 274.1933
  Mol weight: 274.40

## Classification
  Lipids > ST  Sterol lipids > ST02 Steroids > ST0201 C18 steroids (estrogens) and derivatives

## Comment
  Same as: D08250

## Cross-references
  CAS: 434-22-0
  PubChem: 9463
  ChEBI: 7466
  LIPIDMAPS: LMST02010044
  PDB-CCD: 6VW[PDBj]
  NIKKAJI: J5.731B
